Monoethylglycinexylidide <=> Glycinexylidide
KEGG reaction R08296

Equation
Monoethylglycinexylidide <=> Glycinexylidide

Compounds
- Monoethylglycinexylidide (C16561, C12H18N2O)
- Glycinexylidide (C16569, C10H14N2O)

Substrate-product pairs
- Monoethylglycinexylidide / Glycinexylidide (RC00053)

Pathways
- Drug metabolism - cytochrome P450 (map00982)

Comment
- unclear reaction
- incomplete reaction
